MNXR163657: sterol 14alpha-demethylase

Reaction: formate + [Oxidized NADPH---hemoprotein reductase] + Delta14-Steroid + H2O = [Reduced NADPH---hemoprotein reductase] + O2 + 14alpha-Formylsteroid
Not balanced or not checked.
EC numbers: 1.14.14.154 (sterol 14alpha-demethylase)

The same reaction in each source database:
- KEGG R12121: 14alpha-Formylsteroid + [Reduced NADPH---hemoprotein reductase] + Oxygen <=> Delta14-Steroid + Formate + [Oxidized NADPH---hemoprotein reductase] + H2O
